Pathway figure: The inhibitory effect of black radish extract (BRE) in lipopolysaccharides (LPS)-stimulated RAW 264.7 cells
Paper: Inhibitory Effect of Black Radish (Raphanus sativus L. var. niger) Extracts on Lipopolysaccharide-Induced Inflammatory Response in the Mouse Monocyte/Macrophage-Like Cell Line RAW 264.7. Hyungsik Jeon, et al. Prev Nutr Food Sci. 2020 Dec 31;25(4):408-421. PMC7813598, F9
Possible Homo sapiens genes, matched automatically to the figure's text: JAK2, STAT3, KEAP1, IL1B, ATF4

Caption: Schematic illustration of the inhibitory effect of black radish extract (BRE) in lipopolysaccharides (LPS)-stimulated RAW 264.7 cells. BRE may be beneficial in treating inflammation through its selective immunomodulatory effects, which may be mediated by Janus kinase 2 (JAK2)/signal transducer and activator of transcription 3 (STAT3) inhibition and nuclear factor erythroid-2-related factor 2 (NRF2)/heme oxygenase-1 (HO-1) signal transduction pathway activation, respectively. The arrows represent the activation, whiles the T-shaped arrows indicate inhibition. ATF4, activating transcription factor 4; IL, interleukin; NO, nitric oxide; iNOS, inducible NO synthase; KEAP1, Kelch-like epichlorohydrin-associated protein 1; MAPK, mitogen-activated protein kinase; P, phosphorylation; TLR4, toll-like receptor 4; TNF-α, tumor necrosis factor alpha.
